MNXR179603: RXN66-315-(NADP)

Reaction: 4alpha-methylzymosterol (MNXM1104216) + O2 (MNXM735438) + NADPH (MNXM738702) = NADP(+) (MNXM5) + 4alpha-hydroxymethylzymosterol (MNXM741158)
Not balanced or not checked.

The same reaction in each source database:
- ModelSEED rxn31041 (RXN66-315-(NADP); reac_1246): NADPH + O2 + 4-methylzymosterol = NADP + 4alpha-hydroxymethyl-5alpha-cholesta-8,24-dien-3beta-ol
